Azlocillin
KEGG compound C06839

## Properties
Formula: C20H23N5O6S
Exact mass: 461.1369
Mol weight: 461.49

## Comment
Same as: D02339

## Cross-references
CAS: 37091-66-0
PubChem: 9057
NIKKAJI: J19.344E
